Reaction: hexadecanoyl-CoA (MNXM1106160) + C80 dolichol (MNXM737448) = CoA (MNXM727276) + dolichyl hexadecanoate (MNXM737518)
Not balanced or not checked.
Compounds:
- hexadecanoyl-CoA (MNXM1106160; chebi:57379), C37H62N7O17P3S, charge -4, SMILES CCCCCCCCCCCCCCCC(=O)SCCNC(=O)CCNC(=O)[C@H](O)C(C)(C)COP(=O)([O-])OP(=O)([O-])OC[C@H]1O[C@@H](N2C=NC3=C2N=CN=C3N)[C@H](O)[C@@H]1OP(=O)([O-])[O-]
- C80 dolichol (MNXM737448; metacycM:CPD-17840), C80H132O, charge 0, SMILES CC(C)=CCC/C(C)=C/CC/C(C)=C/CC/C(C)=C\CC/C(C)=C\CC/C(C)=C\CC/C(C)=C\CC/C(C)=C\CC/C(C)=C\CC/C(C)=C\CC/C(C)=C\CC/C(C)=C\CC/C(C)=C\CC/C(C)=C\CC/C(C)=C\CCC(C)CCO
- CoA (MNXM727276; chebi:57287), C21H32N7O16P3S, charge -4, SMILES CC(C)(COP(=O)([O-])OP(=O)([O-])OC[C@H]1O[C@@H](N2C=NC3=C2N=CN=C3N)[C@H](O)[C@@H]1OP(=O)([O-])[O-])[C@@H](O)C(=O)NCCC(=O)NCCS
- dolichyl hexadecanoate (MNXM737518; chebi:29074), C41H74O2, charge 0, SMILES CCCCCCCCCCCCCCCC(=O)OCCC(C)CC/C=C(/C)CC/C=C(\C)CC/C=C(\C)CCC=C(C)C

The same reaction in each source database:
- MetaCyc: palmitoyl-CoA + a dolichol => dolichyl palmitate + coenzyme A
- ModelSEED: Palmitoyl-CoA + Dolichol = CoA + Dolichyl palmitate
- ModelSEED: Palmitoyl-CoA + DOLICHOL = CoA + Dolichyl palmitate

Names: Palmitoyl-CoA:dolichol O-palmitoyltransferase; R02138; dolichol O-acyltransferase; DOLICHOL-O-ACYLTRANSFERASE-RXN.c; acyl-CoA:dolichol acyltransferase; palmitoyl-CoA:dolichol O-palmitoyltransferase
EC numbers: 2.3.1.123 (dolichol O-acyltransferase)
Source identifiers: MetaCyc DOLICHOL-O-ACYLTRANSFERASE-RXN, ModelSEED rxn06104, ModelSEED rxn19638
MetaNetX MNXR147530
